Tcrb-C (MGI:MGI:98579)
GO-CAM causal activity model. Organism: Mus musculus.

Other statements:
- Tcrb-C (located in external side of plasma membrane (part of intestine; part of T cell)) [PMID 8790395]